glia-derived nexin
KEGG ortholog K16643
Symbol: SERPINE2

Pathways
* Complement and coagulation cascades (map04610)

Functional classification
* KEGG Orthology (KO) > Brite Hierarchies > Protein families: metabolism > Peptidases and inhibitors
* KEGG Orthology (KO) > Brite Hierarchies > Protein families: signaling and cellular processes > Glycosaminoglycan binding proteins
* Peptidases and inhibitors > Peptidase inhibitors > Family I4: serpin family
* Glycosaminoglycan binding proteins > Heparan sulfate / Heparin > Coagulation and fibrinolysis

Genes in model organisms
* Homo sapiens (human): SERPINE2
* Mus musculus (house mouse): Serpine2
* Rattus norvegicus (rat): Serpine2
* Danio rerio (zebrafish): serpine2

Cross-references
* GO: 0004867

References
* Bouton MC et al. Emerging role of serpinE2/protease nexin-1 in hemostasis and vascular biology. Blood 119:2452-7 (2012) doi:10.1182/blood-2011-10-387464
* Gloor S et al. A glia-derived neurite promoting factor with protease inhibitory activity belongs to the protease nexins. Cell 47:687-93 (1986) PMID:2877744
